One subsystem of Sco-GEM, a genome-scale metabolic model of Streptomyces coelicolor A3(2): 4 reactions.
The model file names no subsystems; reactions are grouped by the subsystem or pathway that their identifiers have in BiGG, VMH, KEGG or MetaCyc, so a group may be only a fragment of its pathway.

Boundary reactions, cytoplasm, leaves the system: p-Cresol; 5'-deoxyribose; Aminoacetaldehyde; S-Adenosyl-4-methylthio-2-oxobutanoate.

Subsystem: Intracellular demand